RHOA (Homo sapiens): relations recorded in Comparative Toxicogenomics Database
Gene-to-gene relations here were derived automatically, often by joining two papers through a shared chemical. They need not mean that one gene acts on the other.

RHOA changes the state of MAPK1 [PMID 1330321, 7898932, 7992057, 8223433, 8226933, 8248196 and 70 more]; MAPK14 [PMID 22226621]; MAPK3 [PMID 1330321, 7898932, 7992057, 8223433, 8226933, 8248196 and 70 more]; PTK2 [PMID 9182576, 10208419, 12087088, 15657578, 16153436, 16470222 and 1 more]; RELA [PMID 22226621].
RHOA controls expression of ACTA2 [PMID 23517783]; BCL2 [PMID 16470222]; CDH1 [PMID 25756282]; CDKN1A [PMID 22028818]; CDKN1B [PMID 22028818]; COL1A1 [PMID 23517783]; COL1A2 [PMID 23517783]; IBSP; ICAM1 [PMID 22226621]; MMP2 [PMID 19896475]; MMP9 [PMID 19896475]; SCARB1 [PMID 18981156]; THBS1 [PMID 18261746].
RHOA has its expression controlled by INS [PMID 28628672]; NAT10 [PMID 35877022]; PDGFB; TNF.
RHOA has its state changed by AQP7 [PMID 11972053, 32406909]; AQP9 [PMID 11972053, 19341753, 32406909]; AS3MT [PMID 28537708, 32406909]; CTSL [PMID 23968587, 32406909]; EGF [PMID 1374684, 1381348, 2466336, 2833705, 7543144, 7624799 and 117 more]; GCLC [PMID 18556457, 26220685]; GSTO1 [PMID 16930657, 32406909]; MIR33B [PMID 25725129]; MVK [PMID 12477733]; PNP [PMID 12928150, 19248796, 32406909]; SLC39A8 [PMID 18556457, 26220685]; SLCO1B1 [PMID 16479312, 32406909]; SMURF1 [PMID 15761148]; SP1 [PMID 18556457, 26220685].
RHOA is affected by 17beta-estradiol [PMID 17622325]; 18alpha-glycyrrhetinic acid [PMID 31325423]; 2,4,6-tribromophenol [PMID 31675489]; 2-amino-14,16-dimethyloctadecan-3-ol [PMID 32044396]; 2-trans,6-trans,10-trans-geranylgeranyl diphosphate [PMID 16005304, 16470222, 17075836, 18031796, 18625914]; 3-isobutyl-1-methyl-7H-xanthine [PMID 28628672]; 4,4'-sulfonyldiphenol [PMID 34186270]; 4-hydroxy-TEMPO [PMID 21257924]; 8-(4-chlorophenylthio)-cGMP [PMID 23195829]; 9-cis-retinoic acid [PMID 15982314]; Arsenic Trioxide [PMID 22521957]; Atropine [PMID 17390078]; Delta(9)-tetrahydrocannabinol [PMID 29307655]; KT 5823 [PMID 23195829]; N-methyl-4-phenylpyridinium [PMID 12710931]; PP2 [PMID 23178654]; Resveratrol [PMID 24965170]; Risedronic acid [PMID 16734383]; Tiron [PMID 21439370]; U0126 [PMID 26828592]; Y-27632 [PMID 19896475, 30910523]; acadesine [PMID 37121296]; aflatoxin B1 [PMID 19770486, 27153756, 28943387]; all-trans-4-oxoretinoic acid [PMID 15982314]; all-trans-retinoic acid [PMID 15982314].
RHOA is affected by allyl isothiocyanate [PMID 37318315]; arsenite(3-) [PMID 32406909]; atorvastatin [PMID 16470222, 18172863, 34696514]; benzene [PMID 33064461]; benzo[a]pyrene [PMID 27901495]; beryllium sulfate [PMID 16314022]; bisphenol A [PMID 30903817, 32429515, 32714078, 34186270]; bisphenol F [PMID 28628672]; bufalin [PMID 23949904]; cadmium dichloride [PMID 26220685, 33129824]; cannabidiol [PMID 31250491, 32992648]; cannabinoid [PMID 31250491]; carvone [PMID 12671036]; celecoxib [PMID 18172863]; cerivastatin [PMID 11950701, 15705602, 16470222]; chloropicrin [PMID 26352163]; chrysin [PMID 30578657]; cisplatin [PMID 30871063]; crocidolite asbestos [PMID 17322126, 21257924]; curcumin [PMID 26409325]; deguelin [PMID 25322282]; dexamethasone [PMID 28628672]; diethylstilbestrol [PMID 36621641]; dihydrocarveol [PMID 12671036]; dioxygen [PMID 21439370, 32992648].
RHOA is affected by diuron [PMID 35967413]; dopamine [PMID 27717053]; doxorubicin [PMID 29803840]; emodin [PMID 16045814]; enzyme inhibitor [PMID 30587574]; everolimus [PMID 28258630, 30910523]; farnesol [PMID 24587105]; farnesyl pyrophosphate [PMID 18625914]; fasudil [PMID 26172442]; flavonol [PMID 27600294]; flubendazole [PMID 30075109]; folic acid [PMID 23178654]; gallic acid [PMID 23153558]; geranylgeraniol [PMID 9398081, 12477733, 12933658, 15324309, 24587105]; indometacin [PMID 28628672]; isotretinoin [PMID 15982314]; ivermectin [PMID 32959892, 34696514]; lipopolysaccharide [PMID 18625914, 22226621]; lovastatin [PMID 9398081, 11178870, 12933658, 16156861, 20578043]; lysophosphatidic acid [PMID 15081308, 24587105]; mebendazole [PMID 30075109]; menadione [PMID 21257924]; metformin [PMID 37121296]; methotrexate [PMID 21678067]; methylarsonous acid [PMID 20886546].
RHOA is affected by mevalonic acid [PMID 12477733, 12671036, 12933658, 16005304, 16470222, 17075836 and 1 more]; mevastatin [PMID 17322126]; microcystin-LR [PMID 35905885]; myrtenol [PMID 12671036]; ozone [PMID 32992648]; p-cresol [PMID 30910523]; pamidronate [PMID 16298452]; parathion [PMID 17390078, 17622325]; perillic acid [PMID 12671036]; perillyl alcohol [PMID 12671036]; perillyl aldehyde [PMID 12671036]; poly(I:C) [PMID 34696514]; quercetin [PMID 23645742]; quinpirole [PMID 27717053]; scoparone [PMID 37449671]; simvastatin [PMID 14630613, 16005304, 16470222, 16740276, 17075836, 17560598 and 6 more]; solasodine [PMID 37121296]; sulindac sulfide; sunitinib [PMID 31533062]; terbinafine [PMID 17172416]; uranium atom [PMID 15672453]; ursodeoxycholic acid [PMID 21455586]; valproic acid [PMID 29154799]; vorinostat [PMID 17593366]; zoledronic acid [PMID 15324309, 28871336].
RHOA is in a complex with G3BP1.